Pathway figure: Mechanism of heavy metal detoxification via phytochelatin (PC) and antioxidants
Paper: An Overview of Carcinogenic Heavy Metal: Molecular Toxicity Mechanism and Prevention. Hyun Soo Kim, et al. J Cancer Prev. 2015 Dec;20(4):232-240. PMC4699750, F5
Candidate Homo sapiens genes, from OCR of the figure and alias matching: GABPA, NFE2L2, DDC, CNTN3, NQO1, SOD1, SOD2, SOD3, HMOX1, MET

Caption: Mechanism of heavy metal detoxification via phytochelatin (PC) and antioxidants. (A) Schematic diagram of the PC pathway. Ionized forms of heavy metals are in bold circles marked as ‘MET-ion’. PCs molecules are in bold circles marked as ‘PCs’. A double-lined arrow indicates import direction. A bold arrow indicates the PCs synthesis process. Enzymes are written in an italicized bold font. (B) Schematic diagram of heavy metal-induced antioxidant processes. ROS generation by heavy metal exposure activates Nrf2, which is a transcription factor for antioxidant response elements (AREs). Phytochemicals contribute to antioxidative process via stimulation of the Nrf2 pathway. Various antioxidants are activated and remove ROS. GSH, glutathione; ROS, reactive oxygen species; SOD, superoxide dismutase; NQO1, NAD(P)H: quinone acceptor oxidoreductase 1; HO-1, heme oxygenase 1.
